Alpha-glucosidase MAL12 (MAL12, YGR292W, UniProt P53341); also called Maltase

Organism: Saccharomyces cerevisiae S288C
EC: 3.2.1.20
General function: Involved in catalytic activity
Specific function: Hydrolysis of terminal, non-reducing (1->4)- linked alpha-D-glucose residues with release of alpha-D-glucose

Reactions
Maltose + water => D-Glucose

Pathways
Starch and sucrose metabolism (PW002481); Galactose metabolism (ec00052); Starch and sucrose metabolism (ec00500)

Metabolites
Alpha-D-Glucose; D-Glucose; Maltose; water

Gene Ontology
Function: ion binding; cation binding; catalytic activity; binding
Process: carbohydrate metabolic process; metabolic process; primary metabolic process

References
PMID 9090054, PMID 9169869, PMID 14562106